Urea degradation in Klebsiella variicola (strain 342) (Klebsiella pneumoniae)

Class: Nitrogen metabolism

Sub-pathway: CO(2) and NH(3) from urea (urease route)
Step 1 of 1: Urease subunit gamma, gene ureA (KPK_0654), UniProt B5XU29, EC 3.5.1.5
  urea + 2 H2O + H(+) = hydrogencarbonate + 2 NH4(+) [RHEA:20557]
  Location: Cytoplasm
  Evidence for the pathway: by sequence model
Step 1 of 1: Urease subunit beta, gene ureB (KPK_0653), UniProt B5XU28, EC 3.5.1.5
  urea + 2 H2O + H(+) = hydrogencarbonate + 2 NH4(+) [RHEA:20557]
  Location: Cytoplasm
  Evidence for the pathway: by sequence model
Step 1 of 1: Urease subunit alpha, gene ureC (KPK_0652), UniProt B5XU27, EC 3.5.1.5
  urea + 2 H2O + H(+) = hydrogencarbonate + 2 NH4(+) [RHEA:20557]
  Cofactors: Ni cation
  Location: Cytoplasm
  Evidence for the pathway: by sequence model
